Subunit: CETN2
Organism: Homo sapiens

Complexes listed under this subunit:
1. SFI1, CETN2 [PDB; PDB:2k2i]